MNXR180520: Ribonucleoside-Diphosphate Reductase

Reaction: CDP (MNXM1102191) + ReThio (MNXM681113) = Deoxy-CDP (MNXM507646) + ThioS (MNXM683601) + H2O (WATER)
Not balanced or not checked.
Compounds:
- CDP (MNXM1102191; chebi:58069), C9H12N3O11P2, charge -3, SMILES NC1=NC(=O)N([C@@H]2O[C@H](COP(=O)([O-])OP(=O)([O-])[O-])[C@@H](O)[C@H]2O)C=C1
- ReThio (MNXM681113; seedM:cpd30015)
- Deoxy-CDP (MNXM507646; seedM:cpd29980)
- ThioS (MNXM683601; seedM:cpd30016)
- H2O (WATER; mnx:WATER), H2O, charge 0, SMILES [H]O[H]
EC numbers: 1.17.4.1 (ribonucleoside-diphosphate reductase)

The same reaction in each source database:
- ModelSEED rxn34037 (Ribonucleoside-Diphosphate Reductase; JM_Cre_454): CDP + ReThio = H2O + Deoxy-CDP + ThioS
